proline biosynthesis II

Organism: Mus musculus
Source: MouseCyc (gene list; steps from MetaCyc)

Identifier: PROLINE-SYN2-PWY
Synonyms: prosyn
Pathway class: L-proline Biosynthesis
Expected taxonomic range: Mammalia
Evidence in the reference record: computational

Reactions in order:
1. L-glutamate + ATP => γ-L-glutamyl 5-phosphate + ADP (EC 2.7.2.11; GLUTKIN-RXN)
2. γ-L-glutamyl 5-phosphate + NADPH + H+ => L-glutamate 5-semialdehyde + phosphate + NADP+ (EC 1.2.1.41; GLUTSEMIALDEHYDROG-RXN)
3. H+ + H2O + (S)-1-pyrroline-5-carboxylate <=> L-glutamate 5-semialdehyde (SPONTPRO-RXN; spontaneous)
4. (S)-1-pyrroline-5-carboxylate + NAD(P)H + 2 H+ => L-proline + NAD(P)+ (EC 1.5.1.2; PYRROLINECARBREDUCT-RXN)
5. ammonia + NAD(P)H + 2-oxoglutarate => NAD(P)+ + H2O + L-glutamate (EC 1.4.1.3; GLUTAMATE-DEHYDROGENASE-(NAD(P)+)-RXN)

Genes (6): Pycr2, Pycr1, Pycr3, Aldh18a1, Glud1, Glud-ps
